MNXR95751: Aldehyde dehydrogenase propanal NAD

Reaction: propanoate (MNXM1094052) + NADH (MNXM10) + 2 H(+) (MNXM1) = propanal (MNXM821) + NAD(+) (MNXM8) + H2O (WATER)
Mass and charge balanced.
Compounds:
- propanoate (MNXM1094052; chebi:17272), C3H5O2, charge -1, SMILES CCC(=O)[O-]
- NADH (MNXM10; chebi:57945), C21H27N7O14P2, charge -2, SMILES NC(=O)C1=CN([C@@H]2O[C@H](COP(=O)([O-])OP(=O)([O-])OC[C@H]3O[C@@H](N4C=NC5=C4N=CN=C5N)[C@H](O)[C@@H]3O)[C@@H](O)[C@H]2O)C=CC1
- H(+) (MNXM1; mnx:PROTON), H, charge 1, SMILES [H+]
- propanal (MNXM821; chebi:17153), C3H6O, charge 0, SMILES CCC=O
- NAD(+) (MNXM8; chebi:57540), C21H26N7O14P2, charge -1, SMILES NC(=O)C1=CC=C[N+]([C@@H]2O[C@H](COP(=O)([O-])OP(=O)([O-])OC[C@H]3O[C@@H](N4C=NC5=C4N=CN=C5N)[C@H](O)[C@@H]3O)[C@@H](O)[C@H]2O)=C1
- H2O (WATER; mnx:WATER), H2O, charge 0, SMILES [H]O[H]
EC numbers: 1.2.1; 1.2.1.19 (aminobutyraldehyde dehydrogenase); 1.2.1.22 (lactaldehyde dehydrogenase); 1.2.1.24 (succinate-semialdehyde dehydrogenase (NAD(+))); 1.2.1.26 (2,5-dioxovalerate dehydrogenase); 1.2.1.3 (aldehyde dehydrogenase (NAD(+))); 1.2.1.31 (L-aminoadipate-semialdehyde dehydrogenase); 1.2.1.36 (retinal dehydrogenase); 1.2.1.4 (aldehyde dehydrogenase (NADP(+))); 1.2.1.48 (long-chain-aldehyde dehydrogenase); 1.2.1.5 (aldehyde dehydrogenase [NAD(P)(+)]); 1.2.1.88 (L-glutamate gamma-semialdehyde dehydrogenase)

The same reaction in each source database:
- BiGG ALDD3 (Aldehyde dehydrogenase propanal NAD): 2 H+ + Nicotinamide adenine dinucleotide - reduced + Propionate (n-C3:0) = H2O H2O + Nicotinamide adenine dinucleotide + Propanal
- Rhea 67256: propanal + NAD(+) + H2O = propanoate + NADH + 2 H(+)
- SABIO-RK 9833: NAD+ + H2O + Propanal = NADH + H+ + Propanoate
- ModelSEED rxn09967 (RXN-8946.c.metaexp.NAD_NADH; aldehyde dehydrogenase (propanal, NAD)): H2O + NAD + Propanal = NADH + 2 H+ + Propionate
